Organism: Staphylococcus haemolyticus JCSC1435
EC: 2.7.7.9
Specific function: Catalyzes the formation of UDP-glucose from glucose-1-phosphate and UTP. This is an intermediate step in the biosynthesis of diglucosyl-diacylglycerol (Glc2-DAG), i.e. a glycolipid found in the membrane, which is also used as a membrane anchor for lipoteichoic acid (LTA) (By similarity).
Domains: NTP_transferase (PF00483)

Reactions
reaction R00289 (experimental data)

Associated metabolites
Lipoteichoic acid

Pathways
Amino sugar and nucleotide sugar metabolism (map00520); Biosynthesis of cofactors (map01240); Biosynthesis of secondary metabolites (map01110); diglucosyl-diacylglycerol biosynthesis; Galactose metabolism (map00052); O-Antigen nucleotide sugar biosynthesis (map00541); Pentose and glucuronate interconversions (map00040); Starch and sucrose metabolism (map00500)

Gene Ontology
Biological process: UDP-glucose metabolic process; enterobacterial common antigen biosynthetic process
Molecular function: UTP:glucose-1-phosphate uridylyltransferase activity

References
PMID 16237012

Protein: UTP--glucose-1-phosphate uridylyltransferase (gene GTAB, UniProt Q4L8Y7, HMDBP13875); also called Alpha-D-glucosyl-1-phosphate uridylyltransferase, UDP-glucose pyrophosphorylase, Uridine diphosphoglucose pyrophosphorylase, UDPGP